Chlorophyll degradation in Hordeum vulgare (Barley)

Class: Porphyrin-containing compound metabolism

Member: Red chlorophyll catabolite reductase, gene rccR, UniProt Q9MTQ6, EC 1.3.7.12
  primary fluorescent chlorophyll catabolite + 2 oxidized [2Fe-2S]-[ferredoxin] = red chlorophyll catabolite + 2 reduced [2Fe-2S]-[ferredoxin] + 3 H(+) [RHEA:24752] PMID:12223836
  Location: Plastid, chloroplast stroma
